Relations of Homo sapiens SLC25A5-AS1 in Comparative Toxicogenomics Database, through Pathway Commons

SLC25A5-AS1 is affected by aflatoxin B1 [PMID 27153756]; aristolochic acid A [PMID 33212167]; benzo[a]pyrene [PMID 27901495]; cisplatin [PMID 27392435]; sodium arsenite [PMID 34032870]; valproic acid [PMID 29154799].